# Dnaja1, DnaJ (Hsp40) homolog, subfamily A, member 1 (Rattus norvegicus)

Lipid-related gene in the LIPID MAPS Proteome Database (LMP012720). Gene ID 65028. UniProt P63036.

Synonyms: Hsj2;
Alternate names: dnaJ homolog subfamily A member 1; HSJ-2; DnaJ-like protein 2; dnaJ-like protein 1; heat shock protein J2;
Map Location: 5q22
Summary: interacts with the N-terminal fragment of hsc70; involved in DNA damage repair [RGD, Feb 2006]
Function: Functions as co-chaperone for HSPA1B and negatively regulates the translocation of BAX from the cytosol to mitochondria in response to cellular stress, thereby protecting cells against apoptosis. Promotes apoptosis in response to cellular stress mediated by exposure to anisomycin or UV. Stimulates ATP hydrolysis, but not the folding of unfolded proteins mediated by HSPA1A (in vitro) (By similarity). Co- chaperone for HSPA8/Hsc70. Plays a role in protein transport into mitochondria via its role as co-chaperone (PubMed:10816573). {ECO:0000250, ECO:0000269 PubMed:10816573, ECO:0000269 PubMed:9605323}.
Similarity: Contains 1 CR-type zinc finger
Similarity: Contains 1 J domain
Subcellular Location: Membrane ; Lipid-anchor {ECO:0000250}. Cytoplasm . Microsome . Mitochondrion . Nucleus . Cytoplasm, perinuclear region . Note=Primarily cytoplasmic and associated with microsomes. A minor proportion is associated with nuclei and mitochondria.
Subunit: Identified in a complex with HSPA1B and BAX
Tissue Specificity: Detected in liver (at protein level)
KEGG pathways: Protein processing in endoplasmic reticulum
GO function: ATP binding (IEA); Hsp70 protein binding (ISS); chaperone binding (ISS); metal ion binding (IEA)
GO process: DNA damage response, detection of DNA damage (IDA); androgen receptor signaling pathway (IEA); negative regulation of JUN kinase activity (ISS); negative regulation of apoptotic process (ISS); positive regulation of apoptotic process (ISS); protein folding (IEA); protein localization to mitochondrion (ISS); regulation of protein transport (ISS); response to heat (IEA); sperm motility (IEA); spermatogenesis (IEA)
GO component: cytosol (IEA); endoplasmic reticulum (IEA); extracellular vesicular exosome (IEA); membrane (IEA); mitochondrion (IEA); nucleus (IEA)
Domains: Chaperone DnaJ; Chaperone DnaJ, C-terminal; DnaJ domain, conserved site; DnaJ_domain; HSP40/DnaJ peptide-binding; Heat shock protein DnaJ, cysteine-rich domain